Pathway figure: The VDR-mTOR Signaling Pathway in DKD Development
Paper: Unraveling DDIT4 in the VDR-mTOR pathway: a novel target for drug discovery in diabetic kidney disease. Hai-tao Lu, et al. Front Pharmacol. 2024;15(NA). PMC10985261, F12
Possible Homo sapiens genes, matched automatically to the figure's text: VDR, DDIT4, MTOR

Caption: Mechanism of the VDR-mTOR Signaling Pathway in DKD Development. The VDR-mTOR signaling pathway plays a pivotal role in the progression of diabetic kidney disease {DKD). Under high glucose conditions, VDR expression is suppressed, resulting in reduced DDIT4 expression. Consequently, this promotes the expression of mTOR and its downstream signaling molecules, p70s6k and 4EBP-1. Simultaneously, it diminishes levels of the antioxidant enzymes SOD and GSH, while increasing the production of the lipid peroxidation product MDA. These molecular changes ultimately mediate autophagy. contributing to the initiation and progression of DKD
